EC 2.4.1.38: beta-N-acetylglucosaminylglycopeptide beta-1,4-galactosyltransferase (BRENDA) (part 3 of 5)

Nanthakumar, N.N.; Dai, D.; Meng, D.; Chaudry, N.; Newburg, D.S.; Walker, W.A. Regulation of intestinal ontogeny: Effect of glucocorticoids and luminal microbes on galactosyltransferase and trehalase induction in mice (2005), Glycobiology, 15, 221-232.
Organisms: Mus musculus
Source tissue: colon; duodenum; gut (in conventional mice, the beta1,4-galactosyltransferase gene expression rapidly increases to adult levels by the fourth postnatal week. In germ-free mice, gene expression remains at initial low levels and is rapidly induced on reintroduction of luminal microbes of the adult gut but not of microbes characteristic of the suckling gut. Essential role for microbes in the ontogeny of beta1,4-galactosyltransferase); ileum; jejunum; liver
Names used: beta1,4-galactosyltransferase; betaGT

Zhu, X.; Jiang, J.; Shen, H.; Wang, H.; Zong, H.; Li, Z.; Yang, Y.; Niu, Z.; Liu, W.; Chen, X.; Hu, Y.; Gu, J. Elevated beta1,4-galactosyltransferase I in highly metastatic human lung cancer cells: Identification of E1AF as important transcription activator (2005), J. Biol. Chem., 280, 12503-12516.
Organisms: Homo sapiens
Source tissue: PG-BE1 cell (highly metastatic lung cancer cells, elevated levels of beta1,4-galactosyltransferase I as compared to its less metastatic partner PGLH7 cells. Essential role for the transcription activator E1AF in the activation of human GalTI gene in highly metastatic lung cancer cells); PG-LH7 cell
Cloning: cloning of the 5'-region flanking the transcription start point of the GalT I gene
Names used: beta1,4-galactosyltransferase; GalT I

Zhu, D.; Shen, A.; Sun, M.; Gu, J. Distinct patterns of expression of the beta-1,4-galactosyltransferases during testicular development in the mouse (2003), Mol. Cell. Biochem., 247, 147-153.
Organisms: Mus musculus
Protein: beta4-GalT-I; beta4-GalT-II; beta4-GalT-III; beta4-GalT-IV; beta4-GalT-V
Source tissue: testis (beta4-GalT-IV is only expressed at low levels in 1-week-old mouse testes); testis (expression remains relatively low at each stage of development); testis (the transcript of beta4-GalT-II increases during development, and persists at the highest level in adult mouse testis); testis (transcript of beta4-GalT-I is expressed at a significant level in 1 to 2-week-old testis and after this stage the level decreases to barely detectable levels)
Names used: beta4-GalT-I; beta4-GalT-II; beta4-GalT-III; beta4-GalT-IV; beta4-GalT-V

Boeggeman, E.E.; Ramakrishnan, B.; Qasba, P.K. The N-terminal stem region of bovine and human beta1,4-galactosyltransferase I increases the in vitro folding efficiency of their catalytic domain from inclusion bodies (2003), Protein Expr. Purif., 30, 219-229.
Organisms: Bos taurus, Homo sapiens
Source tissue: placenta [Homo sapiens]
Stability: the N-terminal stem extension enhances the in vitro folding efficiency of the catalytic domain by several fold, it increases the solubility of even the misfolded protein [Homo sapiens, Bos taurus]
Cloning: stem region fused to the catalytic domain, expression in Escherichia coli [Homo sapiens, Bos taurus]
Renaturation: the folding efficiency of the catalytic domain is increased further if the protein is renatured in a buffer that has polyethylene glycol and L-arginine [Homo sapiens, Bos taurus]
Names used: beta1,4-galactosyltransferase I [Homo sapiens, Bos taurus]

Li, Z.; Wang, H.; Zong, H.; Sun, Q.; Kong, X.; Jiang, J.; Gu, J. Downregulation of beta1,4-galactosyltransferase 1 inhibits CDK11(p58)-mediated apoptosis induced by cycloheximide (2005), Biochem. Biophys. Res. Commun., 327, 628-636.
Organisms: Homo sapiens
Natural substrates and products: downregulation of the enzyme inhibits CDK11(p58)-mediated apoptosis induced by cycloheximide, while ectopically expressed beta1,4-GT 1 increases CDK11p58-mediated apoptosis
Variants: RNAi-mediated knockdown of beta1,4-GT 1 inhibits CDK11(p58)-mediated apoptosis induced by cycloheximide, while ectopically expressed beta1,4-GT 1 increases CDK11p58-mediated apoptosis, enzyme knockout also inhibits the release of cytochrome c from mitochondria and caspase-3 processing, mechanism of beta1,4-GT 1 in CHX-induced apoptosis of CDK11p58-overexpressing cells, overview
Cloning: ectopic expression in SMMC-7721 hepatocarcinoma cells overexpressing the CDK11(p58) kinase
Names used: beta1,4-galactosyltransferase 1; beta1,4-GT 1

Menzies, K.K.; Nicholas, K.R. The expression of beta-1,3 galactosyltransferase and beta-1,4 galactosyltransferase enzymatic activities in the mammary gland of the tammar wallaby (Macropus eugenii) during early lactation (2007), Biochim. Biophys. Acta, 1770, 115-120.
Organisms: Notamacropus eugenii
Protein: tammar wallaby
Natural substrates and products: the enzyme is involved in regulation of carbohydrate composition of milk during lactation, endocrine enzyme regulation, overview
Substrates and products: UDP-galactose + lactose -> UDP + beta-D-galactosyl-lactose; UDP-galactose + N-acetylglucosamine -> UDP + N-acetyllactosamine
Metals and ions: Mn2+
Activators (+): the enzyme regulation/stimulation is a complex system involving the hormones insulin, prolactine, hydrocortisone, triiodothyronine, and 17beta-estradiol, and also the extracellular matrix and the sucking stimulus
Source tissue: mammary gland (specific enzyme expression and regulation during the lactation cycle, overview)
pH optimum: 7.4 (assay at)
Temperature optimum: 37 °C (assay at)
Names used: 4betaGalT; cf. EC 2.4.1.90

Boeggeman, E.; Ramakrishnan, B.; Kilgore, C.; Khidekel, N.; Hsieh-Wilson, L.C.; Simpson, J.T.; Qasba, P.K. Direct identification of nonreducing GlcNAc residues on N-glycans of glycoproteins using a novel chemoenzymatic method (2007), Bioconjug. Chem., 18, 806-814.
Organisms: Homo sapiens
Natural substrates and products: UDP-galactose + N-acetyl-beta-D-glucosaminylglycopeptide -> UDP + beta-D-galactosyl-1,4-N-acetyl-beta-D-glucosaminylglycopeptide
Substrates and products: substrate specificity of wild-type and mutant Y289L enzymes, overview
Metals and ions: Mn2+
KM: kinetics, mutant enzyme, overview
Variants: Y289L/C342T (site-directed mutagenesis, the mutant is able to transfer GalNAc from the sugar donor UDP-GalNAc to the acceptor, GlcNAc, with efficiency as good as that of galactose from UDP-Gal, in contrast to the wild-type enzyme, mutant substrate specificity with different donor substrate and oligosaccharides as acceptor substrates, mass spectrometry product analysis, overview, the C342T mutation does not alter enzyme activity, but increases the enzyme stability at room temperature)
pH optimum: 8 (assay at)
Temperature optimum: 30 °C (assay at)
Names used: beta4Gal-T1

Chen, W.S.; Chang, H.Y.; Li, C.P.; Liu, J.M.; Huang, T.S. Tumor beta-1,4-galactosyltransferase IV overexpression is closely associated with colorectal cancer metastasis and poor prognosis (2005), Clin. Cancer Res., 11, 8615-8622.
Organisms: Homo sapiens
Natural substrates and products: tumor beta-1,4-galactosyltransferase IV overexpression is closely associated with colorectal cancer metastasis and poor prognosis, relationships between tumor beta-1,4-GT-IV overexpression and clinicopathologic characteristics, overview
Substrates and products: beta-1,4-GTs are a family of glycosyltransferases responsible for biosynthesizing N-acetyllactosamine by the transfer of a galactose from UDP-galactose to the terminal N-acetylgluosamine of acceptor sugars in glycoproteins or glycolipids with a beta-1,4-linkage; UDP-galactose + N-acetylglucosamine -> UDP + N-acetyllactosamine
Source tissue: colon; colonic cancer cell (of patients with colorectal cancer 48% have down-regulated expression of beta-1,4-GT-IV in the tumor tissue, while 28% of patients exhibit elevated beta-1,4-GT-IV levels, the patient group with tumor beta-1,4-GT-IV overexpression strongly predicts for tumor metastasis, overview)
Names used: beta-1,4-galactosyltransferase IV; beta-1,4-GT-IV

Machingo, Q.J.; Fritz, A.; Shur, B.D. A beta1,4-galactosyltransferase is required for convergent extension movements in zebrafish (2006), Dev. Biol., 297, 471-482.
Organisms: Danio rerio
Natural substrates and products: UDP-galactose + laminin -> UDP + beta-1,4-D-galactosyl-laminin
Source tissue: embryo (the enzyme is maternally loaded and expressed throughout development, overview); oocyte
Variants: knockdown of zebrafish beta-4GalT1 by two independent morpholino oligonucleotides results in embryos with a truncated anterior-posterior axis, as well as elongated somites and moderate defects in the patterning of the head mesenchyme, phenotype with the axial mesoderm of epiboly stage embryos being abnormally widened in beta-4GalT1 morphants, indicative of abnormal convergent extension, laminin isolated from beta-4GalT1 morphant embryos is poorly galactosylated, activity is restored by injection of wild-type enzyme mRNA, overview
Cloning: DNA and amino acid sequence determination and anaylsis, sequence comparisons
Names used: beta1,4-galactosyltransferase I; beta4GalT1

Brockhausen, I.; Benn, M.; Bhat, S.; Marone, S.; Riley, J.G.; Montoya-Peleaz, P.; Vlahakis, J.Z.; Paulsen, H.; Schutzbach, J.S.; Szarek, W.A. UDP-Gal: GlcNAc-R beta1,4-galactosyltransferase - a target enzyme for drug design. Acceptor specificity and inhibition of the enzyme (2006), Glycoconj. J., 23, 525-541.
Organisms: Bos taurus
Substrates and products: the enzyme catalyzes the transfer of Gal from UDP-Gal to GlcNAc-terminating acceptors with inversion of configuration of the glycosidic linkage, in presence of beta-lactalbumin, the enzyme changes its specificity to become lactose synthase, EC 2.4.1.22, and transfers Gal to glucose to synthesize lactose, substrate specificity, e.g. with GlcNAc-terminating O-glycopeptides, no activity with N-trimethylacetyl-GlcN, N,N-dimethyl-GlcN, N-isopropyl-GlcN, and N-(4-MeOBn)GlcN, overview; UDP-galactose + 3-deoxy-3-fluoro-GlcNAcbeta-Bn -> UDP + Galbeta(1-4)3-deoxy-3-fluoro-GlcNAcbeta-Bn; UDP-galactose + 6-deoxy-GlcNAcbeta-Bn -> UDP + Galbeta(1-4)6-deoxy-GlcNAcbeta-Bn (low activity); UDP-galactose + 6-thio-GlcNAcbeta-Bn -> UDP + Galbeta(1-4)6-thio-GlcNAcbeta-Bn (low activity); UDP-galactose + GlcNAcbeta-Bn -> UDP + Galbeta(1-4)GlcNAcbeta-Bn; UDP-galactose + N-4-toluenesulfonyl-GlcN -> UDP + Galbeta(1-4)N-4-toluenesulfonyl-GlcN; UDP-galactose + N-acetylglucosamine -> UDP + N-acetyllactosamine; UDP-galactose + N-butyryl-GlcNbeta-Bn -> UDP + Galbeta(1-4)N-butyryl-GlcNbeta-Bn; UDP-galactose + N-methanesulfonyl-GlcN -> UDP + Galbeta(1-4)N-methanesulfonyl-GlcN; UDP-galactose + N-trifluoroacetyl-GlcN -> UDP + Galbeta(1-4)N-trifluoroacetyl-GlcN; UDP-galactose + T(GlcNAcbeta3GalNAcbeta)TTVTPTPTG -> ?; UDP-galactose + T(GlcNAcbeta6GalNAcbeta)TTVTPTPTG -> ?; UDP-galactose + T(GlcNAcbeta6[GlcNAcbeta3]GalNAcbeta)TTVTPTPTG -> ?; UDP-galactose + TT(GlcNAcbeta3GalNAcbeta)TVTPTPTG -> ?; UDP-galactose + TT(GlcNAcbeta6GalNAcbeta)TVTPTPTG -> ?; UDP-galactose + TT(GlcNAcbeta6[GlcNAcbeta3]GalNAcbeta)TVTPTPTG -> ?; UDP-galactose + TTTV (GlcNAcbeta3GalNAcbeta)TPTPTG -> ?; UDP-galactose + TTTV(GlcNAcbeta6GalNAcbeta)TPTPTG -> ?; UDP-galactose + TTTV(GlcNAcbeta6[GlcNAcbeta3]GalNAcbeta)TPTPTG -> ?; UDP-galactose + TTTVTP(GlcNAcbeta3GalNAcbeta)TPTG -> ?; UDP-galactose + TTTVTP(GlcNAcbeta6GalNAcbeta)TPTG -> ?; UDP-galactose + TTTVTPTP(GlcNAcbeta3GalNAcbeta)TG -> ?; UDP-galactose + TTTVTPTP(GlcNAcbeta6[GlcNAcbeta3]GalNAcbeta)TG -> ?
Metals and ions: Mn2+
Inhibitors (-): 1,6-dithio-N-butyryl-GlcNbeta-(2-naphthyl) (45% inhibition at 1.0 mM); 1-thio-N-butyryl-GlcNbeta-(2-naphthyl) (uncompetitive, complete inhibition at 1.0 mM, 85% inhibition at 0.2 mM); 1-thioGlcNAcbeta-(2-naphthyl) (91% inhibition at 1.0 mM); 6-thio-N-butyryl-GlcNbeta-(2-naphthyl) (19% inhibition at 1.0 mM); GlcNAcbeta-(2-naphthyl) (92% inhibition at 1.0 mM); inhibitor synthesis and potency, mechanism of inhibition, overview; N-butyryl-GlcNbeta-(2-naphthyl) (87% inhibition at 1.0 mM)
Ki: inhibition kinetics; 0.01 mM for 1-thio-N-butyryl-GlcNbeta-(2-naphthyl) (pH 7.0)
KM: kinetics
pH optimum: 7 (assay at)
Application: drug development (the enzyme is a target enzyme for drug design)
Names used: beta1,4-Gal-transferase T1; beta4GalT; cf. EC 2.4.1.90, the enzyme belongs to the CAZY family 7 of inverting glycosyltransferases

Jiang, J.; Chen, X.; Shen, J.; Wei, Y.; Wu, T.; Yang, Y.; Wang, H.; Zong, H.; Yang, J.; Zhang, S.; Xie, J.; Kong, X.; Liu, W.; Gu, J. beta1,4-Galactosyltransferase V functions as a positive growth regulator in glioma (2006), J. Biol. Chem., 281, 9482-9489.
Organisms: Homo sapiens
Natural substrates and products: decreasing the expression of GalT V in glioma cells promotes apoptosis, inhibits the invasion and migration and the ability of tumor formation in vivo, and reduces the activation of AKT, the enzyme functions as a glioma growth activator, overview, contribution of GalT V in the activation of AKT and MAPK kinase, contribution of serum or EGF in the transcription regulation of the GalT V gene, overview; UDP-galactose + N-acetyl-beta-D-glucosaminylglycopeptide -> UDP + beta-D-galactosyl-1,4-N-acetyl-beta-D-glucosaminylglycopeptide (the enzyme effectively galactosylates the GlcNAcbeta1,6Man arm of the highly branched N-glycans that are characteristic of glioma, overview)
Substrates and products: UDP-galactose + N-acetyl-beta-D-glucosaminylglycopeptide -> UDP + beta-D-galactosyl-1,4-N-acetyl-beta-D-glucosaminylglycopeptide
Activators (+): the activity of GalT V promoter can be induced by epidermal growth factor, dominant active Ras, ERK1, JNK1, and constitutively active AKT
Source tissue: SHG-44 cell (glioma cell line); U-251 cell (glioma cell line); U-87MG cell (glioma cell line)
Variants: Y268G (site-directed mutagenesis, the mutant enzyme is less active compared to the wild-type enzyme); Y268G/Y294G (site-directed mutagenesis, the mutant enzyme is less active compared to the wild-type enzyme); Y294G (site-directed mutagenesis, the mutant enzyme is less active compared to the wild-type enzyme)
Cloning: DNA and amino acid sequence determination and analysis, expresion analysis, stable overexpression of HA-tagged GalT V in astrocytes C8-D30 and glioma cell lines U87 and U251, expression of mutant enzymes
Application: medicine (GalT V might represent a target in glioma therapy)
Names used: beta1,4-galactosyltransferase V; GalT V

Takaya, K.; Nagahori, N.; Kurogochi, M.; Furuike, T.; Miura, N.; Monde, K.; Lee, Y.C.; Nishimura, S. Rational design, synthesis, and characterization of novel inhibitors for human beta1,4-galactosyltransferase (2005), J. Med. Chem., 48, 6054-6065.
Organisms: Homo sapiens
Reaction and mechanism: UDP-alpha-D-galactose + N-acetyl-beta-D-glucosaminylglycopeptide = UDP + beta-D-galactosyl-(1->4)-N-acetyl-beta-D-glucosaminylglycopeptide (functional role of Trp310 residue located in the small loop near the active site of the enzyme)
Natural substrates and products: UDP-galactose + N-acetyl-beta-D-glucosaminylglycopeptide -> UDP + beta-D-galactosyl-1,4-N-acetyl-beta-D-glucosaminylglycopeptide
Substrates and products: UDP-galactose + N-acetyl-beta-D-glucosaminylglycopeptide -> UDP + beta-D-galactosyl-1,4-N-acetyl-beta-D-glucosaminylglycopeptide (UDP-Gal-Mn2+ substrate binding structure, overview)
Metals and ions: Mn2+
Inhibitors (-): development and synthesis of mechanism-based inhibitors, structure analysis, overview; uridine 5'-(6-amino-(2-[(7-bromomethyl-2-naphthyl)methoxycarbonylmethoxy]ethoxy)acetyl-6-deoxy-alpha-D-galactopyranosyl) diphosphate (irreversible, modifies residue Trp310); uridine 5'-(6-amino-(2-[(7-methyl-2-naphthyl)methoxycarbonylmethoxy]ethoxy)acetyl-6-deoxy-alpha-D-galactopyranosyl) diphosphate; uridine 5'-(6-O-[10-(2-naphthyl)-3,6,9-trioxadecanyl]-alpha-D-galactopyranosyl)diphosphate (competitive versus UDP-Gal, blocks acceptor substrate binding by the enzyme in presence of Mn2+)
Ki: 0.00186 mM for uridine 5'-(6-O-[10-(2-naphthyl)-3,6,9-trioxadecanyl]-alpha-D-galactopyranosyl)diphosphate; 0.0223 mM for uridine 5'-(6-amino-(2-[(7-methyl-2-naphthyl)methoxycarbonylmethoxy]ethoxy)acetyl-6-deoxy-alpha-D-galactopyranosyl) diphosphate
KM: 0.00491 mM for UDP-Gal
pH optimum: 6.5 (assay at)
Temperature optimum: 37 °C (assay at)
Names used: beta1,4-galactosyltransferase; betaGalT-1

Ramasamy, V.; Ramakrishnan, B.; Boeggeman, E.; Ratner, D.M.; Seeberger, P.H.; Qasba, P.K. Oligosaccharide preferences of beta1,4-galactosyltransferase-I: crystal structures of Met340His mutant of human beta1,4-galactosyltransferase-I with a pentasaccharide and trisaccharides of the N-glycan moiety (2005), J. Mol. Biol., 353, 53-67.
Organisms: Homo sapiens
Protein: B4GALT1 (P15291)
Natural substrates and products: UDP-galactose + N-acetyl-beta-D-glucosaminylglycopeptide -> UDP + beta-D-galactosyl-1,4-N-acetyl-beta-D-glucosaminylglycopeptide (the enzyme transfers galactose from UDP-galactose to N-acetylglucosamine residues of the branched N-linked oligosaccharide chains of glycoproteins)
Substrates and products: complex penta-antennary N-glycan structure, detailed substrate binding structure analysis of the wild-type and mutant M340H enzymes, overview; UDP-galactose + chitotriose -> ? (GlcNAcbeta1,4-GlcNAcbeta1,4-GlcNAc); UDP-galactose + GlcNAcbeta1,2-Manalpha1,3-Manbeta-OR -> ? (an N-linked biantennary oligosaccharide chain, one antenna is attached to the 3-hydroxyl-(1,2-1,3-arm) group of mannose, which is beta-1,4-linked to an N-linked chitobiose, attached to the aspargine residue of a protein); UDP-galactose + GlcNAcbeta1,2-Manalpha1,6 (GlcNAcbeta1,2-Manalpha1,3)Man -> ?; UDP-galactose + GlcNAcbeta1,2-Manalpha1,6-Manbeta-OR -> ? (an N-linked biantennary oligosaccharide chain, one antenna is attached to the 3-hydroxyl-(1,2-1,6-arm) group of mannose, which is beta-1,4-linked to an N-linked chitobiose, attached to the aspargine residue of a protein); UDP-galactose + GlcNAcbeta1,4-Manalpha1,3-Manbeta-OR -> ? (an N-linked biantennary oligosaccharide chain, one antenna is attached to the 3-hydroxyl-(1,4-1,3-arm) group of mannose, which is beta-1,4-linked to an N-linked chitobiose, attached to the aspargine residue of a protein); UDP-galactose + N-acetyl-beta-D-glucosamine -> UDP + beta-D-galactosyl-1,4-N-acetyl-beta-D-glucosamine; UDP-galactose + N-acetyl-beta-D-glucosaminyl-1,4-N-acetyl-beta-D-glucosamine -> UDP + beta-D-galactosyl-1,4-N-acetyl-beta-D-glucosaminyl-1,4-N-acetyl-beta-D-glucosamine; UDP-galactose + N-acetyl-beta-D-glucosaminylglycopeptide -> UDP + beta-D-galactosyl-1,4-N-acetyl-beta-D-glucosaminylglycopeptide
KM: kinetics, implications of the oligosaccharide structures on the kinetic parameters, overview; 0.01 mM for N-acetyl-beta-D-glucosamine; 0.06 mM for GlcNAcbeta1,2-Manalpha1,6-Manbeta-OR; 0.6 mM for GlcNAcbeta1,2-Manalpha1,3-Manbeta-OR; 0.71 mM for GlcNAcbeta1,4-Manalpha1,3-Manbeta-OR; 0.96 mM for chitotriose; 1.23 mM for GlcNAcbeta1,2-Manalpha1,6 (GlcNAcbeta1,2-Manalpha1,3)Man; 1.59 mM for N-acetyl-beta-D-glucosaminyl-1,4-N-acetyl-beta-D-glucosamine
kcat: 1.74 s-1 for GlcNAcbeta1,2-Manalpha1,6 (GlcNAcbeta1,2-Manalpha1,3)Man; 1.9 s-1 for GlcNAcbeta1,2-Manalpha1,6-Manbeta-OR; 2.47 s-1 for GlcNAcbeta1,2-Manalpha1,3-Manbeta-OR; 3.3 s-1 for chitotriose; 3.35 s-1 for GlcNAcbeta1,4-Manalpha1,3-Manbeta-OR; 3.6 s-1 for N-acetyl-beta-D-glucosamine; 4.81 s-1 for chitotriose; 4.82 s-1 for N-acetyl-beta-D-glucosaminyl-1,4-N-acetyl-beta-D-glucosamine
Variants: M340H (site-directed mutagenesis, substrate binding structure in comparison to the wild-type enzyme, overview)
Crystal structure: purified wild-type and M340H mutant enzymes in complex with pentasaccharide GlcNAcbeta1,2-Manalpha1,6 (GlcNAcbeta1,2-Manalpha1,3) and trisaccharide GlcNAcbeta1,4-GlcNAcbeta1,4-GlcNAc substrates, X-ray diffraction structure determination and analysis at 1.9-2.0 A resolution
Cloning: expression of wild-type and mutant M340H enzymes in Escherichia coli
Names used: beta1,4-galactosyltransferase-I; beta4Gal-T1

Ramakrishnan, B.; Ramasamy, V.; Qasba, P.K. Structural snapshots of beta-1,4-galactosyltransferase-I along the kinetic pathway (2006), J. Mol. Biol., 357, 1619-1633.
Organisms: Bos taurus, Homo sapiens
Reaction and mechanism: UDP-alpha-D-galactose + N-acetyl-beta-D-glucosaminylglycopeptide = UDP + beta-D-galactosyl-(1->4)-N-acetyl-beta-D-glucosaminylglycopeptide (reaction mechanism and structural changes) [Homo sapiens, Bos taurus]
Natural substrates and products: UDP-galactose + N-acetyl-beta-D-glucosaminylglycopeptide -> UDP + beta-D-galactosyl-1,4-N-acetyl-beta-D-glucosaminylglycopeptide [Homo sapiens, Bos taurus]
Substrates and products: UDP-galactose + N-acetyl-beta-D-glucosaminylglycopeptide -> UDP + beta-D-galactosyl-1,4-N-acetyl-beta-D-glucosaminylglycopeptide (catalytic cycle: Mn2+ binds first before UDP-Gal, two flexible loops, a long and a short loop, change their conformation from open to closed) [Homo sapiens, Bos taurus]
Metals and ions: Ca2+ [Bos taurus]; Mn2+ (required, binds first in the catalytic cycle) [Bos taurus]; Mn2+ (required, binds first in the catalytic cycle, Met340 is involved) [Homo sapiens]
Variants: M344H (site-directed mutagenesis, substrate binding structure in comparison to the wild-type enzyme, overview) [Bos taurus]; W312C/P401C (site-directed mutagenesis, the mutations facilitate invitro folding of the recombinantly expressed enzyme) [Homo sapiens]; W312C/P401C/M340H (site-directed mutagenesis, substrate binding structure in comparison to the wild-type enzyme, overview) [Homo sapiens]
Subunits: structure analysis, in vivo and invitro folding analysis, open and closed conformation change of the enzyme upon Mn2+ and substrate binding, overview [Homo sapiens]; structure analysis, open and closed conformation change of the enzyme upon Mn2+ and substrate binding, overview [Bos taurus]
Crystal structure: purified recombinant M340H-Gal-T1 mutant in the open conformation as apo-enzyme, and its Mn2+ and Mn2+-UDP-Gal-bound complexes, hanging-drop vapor diffusion method using a protein solution at 10 mg/ml concentration with a precipitant containing sodium citratebuffer, pH 5.5, and 10% w/v PEG-4000, the crystals of the Mn2+ complex are grown in the droplet containing 10 mM MnCl2, while the crystals containing UDP-Gal and Mn2+ are grown in the presence of 17 mM each of MnCl2 and UDPยGal, X-ray diffraction structure determination and analysis at 1.7-2.0 A resolution [Homo sapiens]; purified recombinant pentenary complex of bovine M344H-Gal-T1 mutant-Mn2+-UDP-GalNAc-Glc-alpha-lactalbumin, hanging-drop vapor diffusion method, using 20 mg/ml of beta-M344H-Gal-T1 and 10 mg/ml of mouse alpha-lactalbumin in the presence of 10 mM each ofUDP-Gal and CaCl2, with the precipitant containing 100 mM NaCl, 100 mM Mes-NaOH buffer, pH 6.0, and 12.5% PEG 4000, the crystals of the complex cannot be obtained in the absence of CaCl2, X-ray diffraction structure determination and analysis at 1.9-2.0 A resolution [Bos taurus]
Cloning: expression of mutants W312C/P401C and W312C/P401C/M340H enzymes in Escherichia coli, the wild-type enzyme forms inclusion bodies after expression in Escherichia coli, overview [Homo sapiens]
Names used: beta-1,4-galactosyltransferase-I [Homo sapiens, Bos taurus]; Gal-T1 [Homo sapiens, Bos taurus]

Ramakrishnan, B.; Qasba, P.K. Role of a single amino acid in the evolution of glycans of invertebrates and vertebrates (2007), J. Mol. Biol., 365, 570-576.
Organisms: Homo sapiens
Natural substrates and products: UDP-galactose + N-acetyl-beta-D-glucosaminylglycopeptide -> UDP + beta-D-galactosyl-1,4-N-acetyl-beta-D-glucosaminylglycopeptide
Substrates and products: UDP-galactose + N-acetyl-beta-D-glucosaminylglycopeptide -> UDP + beta-D-galactosyl-1,4-N-acetyl-beta-D-glucosaminylglycopeptide (residue Y285 alone is responsible for determination of enzyme substrate specificity, overview, active site structure, overview)
Metals and ions: Mn2+ (required)
Variants: Y285I (site-directed mutagenesis, the mutation converts the betaGALT1 enzyme into an equally efficient beta4GalNAc-T1, EC 2.4.1.90); Y285L (site-directed mutagenesis, the mutation converts the betaGALT1enzyme into an equally efficient beta4GalNAc-T1, EC 2.4.1.90)
Names used: beta1,4-galactosyltransferase-1; betaGALT1; GalT1; cf. EC 2.4.1.90

Pisvejcova, A.; Rossi, C.; Husakova, L.; Kren, V.; Riva, S.; Monti, D. beta-1,4-Galactosyltransferase-catalyzed glycosylation of sugar derivatives: Modulation of the enzyme activity by alpha-lactalbumin, immobilization and solvent tolerance (2006), J. Mol. Catal. B, 39, 98-104.
Organisms: Bos taurus
Natural substrates and products: UDP-galactose + N-acetyl-beta-D-glucosaminylglycopeptide -> UDP + beta-D-galactosyl-1,4-N-acetyl-beta-D-glucosaminylglycopeptide
Substrates and products: substrate specificity in presence or absence of alpha-lactalbumin, overview, the 'specifier' protein alpha-lactalbumin, which interacts with beta-1,4-GalT forming the lactose synthase complex, EC 2.4.1.2 and changing the substrate specificity to the reaction of EC 2.4.1.90, alpha-lactalbumin is not necessary when the acceptors are different glucopyranosides and, in some cases, it can even have an inhibitory effect, e.g. in reaction with the complex glucosides ginsenoside Rg1 and colchicoside, overview, in absence of alpha-lactalbumin, the enzyme is not active with glucose as acceptor; UDP-galactose + colchicoside -> UDP + beta-D-galactosyl-1,4-colchicoside; UDP-galactose + ginsenoside Rg1 -> UDP + beta-D-galactosyl-1,4-ginsenoside Rg1; UDP-galactose + N-acetylglucosamine -> UDP + N-acetyllactosamine
Metals and ions: Mn2+
Inhibitors (-): alpha-lactalbumin (inhibits the reaction of EC 2.4.1.38 with the complex glucoside colchicoside)
Localisation: extracellular
Source tissue: milk
Variants: covalent immobilization of the enzyme in the absence of alpha-lactalbumin for use as biocatalyst, method evaluation, overview
pH optimum: 7.4 (assay at)
Temperature optimum: 30-37 °C (assay at)
Storage: 4°C, immobilized, 5 weeks, stable
Names used: beta-1,4-galactosyltransferase; beta-1,4-GalT; cf. EC 2.4.1.90

Chen, P.; Harcum, S.W. Effects of elevated ammonium on glycosylation gene expression in CHO cells (2006), Metab. Eng., 8, 123-132.
Organisms: Cricetulus griseus
Protein: beta4GalT-1 (Q99PC2)
Natural substrates and products: the enzyme is part of the endoplasmic reticulum and Golgi glycosylation network, glycosyltransferase metabolism, overview; UDP-galactose + N-acetyl-beta-D-glucosaminylglycopeptide -> UDP + beta-D-galactosyl-1,4-N-acetyl-beta-D-glucosaminylglycopeptide
Inhibitors (-): ammonium (enzyme activity is decreased in ammonium treated cell culture); in vivo galactosylation and sialylation inhibition is mainly due to decreased gene expression of galactosyltransferase, sialyltransferase, and CMP-sialic acid transporter and not due to sialidase
Localisation: endoplasmic reticulum; Golgi apparatus
Source tissue: CHO cell
Names used: beta(1,4)-galactosyltransferase; beta(1,4)-GT

Li, Z.; Zong, H.; Kong, X.; Zhang, S.; Wang, H.; Sun, Q.; Gu, J. Cell surface beta 1, 4-galactosyltransferase 1 promotes apoptosis by inhibiting epidermal growth factor receptor pathway (2006), Mol. Cell. Biochem., 291, 69-76.
Organisms: Homo sapiens
Natural substrates and products: additional information; comment, then products: the cell surface enzyme promotes apoptosis by inhibiting the epidermal growth factor receptor pathway via inhibition of the autophosphorylation of epidermal growth factor receptor especially at Try 1068, mechanism, overview (not stated); UDP-galactose + N-acetyl-beta-D-glucosaminylglycopeptide -> UDP + beta-D-galactosyl-1,4-N-acetyl-beta-D-glucosaminylglycopeptide
Substrates and products: the cell surface enzyme promotes apoptosis by inhibiting the epidermal growth factor receptor pathway via inhibition of the autophosphorylation of epidermal growth factor receptor especially at Try 1068, mechanism, overview; products: (not stated); UDP-galactose + N-acetyl-beta-D-glucosaminylglycopeptide -> UDP + beta-D-galactosyl-1,4-N-acetyl-beta-D-glucosaminylglycopeptide
Localisation: cell surface; Golgi apparatus
Variants: autophosphorylation of epidermal growth factor receptor, EGFR, and phosphorylation of protein kinase B, PKB/Akt, and extracellular signalregulated protein kinase1/2,ERK1/2, which are downstream molecules of EGFR, are reduced in cell surface beta1,4GT1-overexpressing SMMC-7721 cells, phenotype, overview, knockdown of beta1,4GT1 by siRNA increases the autophosphorylation of EGFR at Tyr1068
Cloning: overexpression in human hepatocarcinoma SMMC-7721 cells
Names used: beta 1,4-galactosyltransferase 1; beta1,4GT1

Rhee, S.W.; Starr, T.; Forsten-Williams, K.; Storrie, B. The steady-state distribution of glycosyltransferases between the Golgi apparatus and the endoplasmic reticulum is approximately 90:10 (2005), Traffic, 6, 978-990.
Organisms: Homo sapiens
Protein: constitutitive genes expressing two enzyme forms
Natural substrates and products: UDP-galactose + N-acetyl-beta-D-glucosaminylglycopeptide -> UDP + beta-D-galactosyl-1,4-N-acetyl-beta-D-glucosaminylglycopeptide
Localisation: endoplasmic reticulum; Golgi apparatus (cisternal space of the Golgi apparatus being distributed from cis to trans); subcellular distribution, Golgi-to-endoplasmic reticulum exchange kinetics, approximately 90:10 Golgi-to-ER distribution, two-compartment model for Golgi glycosyltransferase cycling, overview
Source tissue: HeLa cell
Cloning: expression as GFP-tagged enzyme in HeLa cells
Names used: beta1,4-galactosyltransferase; GalNAcT2; GALT; UDP-N-acetylgalactosamine:polypeptide N-acetylgalactosaminyltransferase 2

Fujiyama, K.; Furukawa, A.; Katsura, A.; Misaki, R.; Omasa, T.; Seki, T. Production of mouse monoclonal antibody with galactose-extended sugar chain by suspension cultured tobacco BY2 cells expressing human beta(1,4)-galactosyltransferase (2007), Biochem. Biophys. Res. Commun., 358, 85-91.
Organisms: Homo sapiens
Variants: introduction of human betaGalT into suspension cultured tobacco cells results in the production of recombinant proteins with galactose-extended glycans and decreased contents of beta(1,2)-xylose and alpha(1,3)-fucose
Cloning: functional expression in suspension cultured tobacco BY2 GT6 cells via Agrobacterium tumefaciens strain LBA4404
Names used: beta(1,4)-galactosyltransferase; beta(1,4)-GalT; betaGalT

Chang, K.H.; Lee, J.M.; Hwang-Bo, J.; Yoo, K.H.; Sohn, B.H.; Yang, J.M.; Chung, I.S. Expression of recombinant cyclooxygenase 1 in Drosophila melanogaster S2 cells transformed with human beta1,4-galactosyltransferase and Galbeta1,4-GlcNAc alpha2,6-sialyltransferase (2007), Biotechnol. Lett., 29, 1803-1809.
Organisms: Homo sapiens
Localisation: membrane
Cloning: expression in Drosophila melanogaster S2 cells
Names used: beta1,4-galactosyltransferase; GALT

Wei, Y.; Liu, D.; Ge, Y.; Zhou, F.; Xu, J.; Chen, H.; Yun, X.; Gu, J.; Jiang, J. Down-regulation of beta 1,4GalT V at protein level contributes to arsenic trioxide-induced glioma cell apoptosis (2008), Cancer Lett., 267, 96-105.
Organisms: Homo sapiens
Natural substrates and products: beta 1,4GalT V galactosylates the beta1,6-GlcNAc branch of N-glycans at the cell surface and of secreted glycoproteins, and functions as a positive regulator in glioma development, overview. As2O3-induced gioma cell apoptosis mechanism involves beta 1,4GalT V inhibition, overview
Inhibitors (-): As2O3 significantly decreases beta 1,4GalT V expression level in in glioma cells, which increases the glioma cell apoptosis induced by As2O3, overviewoverview
Source tissue: glioma cell; SHG-44 cell; U-251 cell; U-87MG cell
Variants: beta 1,4GalT V antisense constructs interfere with beta 1,4GalT V leading to promotion of As2O3-induced glioma cell apoptosis, while overexpression of beta 1,4GalT V inhibits it, overview
Renaturation: expression of HA-tagged beta 1,4GalT V
Application: pharmacology (beta 1,4GalT V inhibitors enhance the therapeutic effect of As2O3 for malignant glioma)
Names used: beta 1,4GalT V